MNXR159677: 3-beta-D-Galactosyl-1,2-diacylglycerol mono-beta-D-galactosyldiacyl glycerol beta-D-galactosyltransferase (n-C18 2)

Reaction: 2 1,2-Diacyl-3-beta-D-galactosyl-sn-glycerol (n-C18 2) (MNXM146474) = Digalactosyl-diacylglycerol(n-C18 2) (MNXM147092) + 1,2-Diacyl-sn-glycerol (dioctadec-9-12-dienoyl, n-C18 2) (MNXM147347)
Not balanced or not checked.

The same reaction in each source database:
- BiGG MGT182_9_12 (3-beta-D-Galactosyl-1,2-diacylglycerol mono-beta-D-galactosyldiacyl glycerol beta-D-galactosyltransferase (n-C18 2)): Digalactosyl-diacylglycerol(n-C18 2) + 1,2-Diacyl-sn-glycerol (dioctadec-9-12-dienoyl, n-C18 2) = 2 1,2-Diacyl-3-beta-D-galactosyl-sn-glycerol (n-C18 2)
